Stavudine Action Pathway (SMP0000745, PW000722)

Organism: Homo sapiens
Category: Metabolite Pathway / Drug Action

Description
Acquired immunodeficiancy syndrome (AIDS) is generally accepted to be a consequence of infection with the retrovirus designated as human immunodeficiency virus (HIV-l). Stavudine is a potent and selective inhibitor of HIV-replication and of cytopathic effects in a variety of mammalian cells, and is relatively non-toxic to the uninfected human T-cell line H9. Stavudine, phosphorylates cellular enzymes to the mono-, di-, and triphosphates and is ultimately incorporated into the DNA of growing cells. A significant amount of radioactivity appears in the alkaline labile fraction of cells which are treated with Stavudine, due to terminal addition of Stavudine to DNA and the resultant chain termination.

Metabolites
Adenosine monophosphate; Adenosine triphosphate; Pyrophosphate

Steps
1. Adenosine triphosphate => Pyrophosphate + Adenosine monophosphate; in Nucleus

References
PMID 17284576